# Glycerol-3-phosphate dehydrogenase [NAD+], cytoplasmic (gene GPD1, UniProt Q5EA88, BMDBP00931) (part 35 of 47)

Organism: Bos taurus

## Pathways
De Novo Triacylglycerol Biosynthesis TG(20:0/i-16:0/i-24:0) (SMP0109408); De Novo Triacylglycerol Biosynthesis TG(20:0/i-17:0/i-17:0) (SMP0109409); De Novo Triacylglycerol Biosynthesis TG(20:0/i-17:0/i-18:0) (SMP0109410); De Novo Triacylglycerol Biosynthesis TG(20:0/i-17:0/i-19:0) (SMP0109411); De Novo Triacylglycerol Biosynthesis TG(20:0/i-17:0/i-20:0) (SMP0109412); De Novo Triacylglycerol Biosynthesis TG(20:0/i-17:0/i-21:0) (SMP0109413); De Novo Triacylglycerol Biosynthesis TG(20:0/i-17:0/i-22:0) (SMP0109414); De Novo Triacylglycerol Biosynthesis TG(20:0/i-17:0/i-24:0) (SMP0109415); De Novo Triacylglycerol Biosynthesis TG(20:0/i-18:0/i-18:0) (SMP0109416); De Novo Triacylglycerol Biosynthesis TG(20:0/i-18:0/i-19:0) (SMP0109417); De Novo Triacylglycerol Biosynthesis TG(20:0/i-18:0/i-20:0) (SMP0109418); De Novo Triacylglycerol Biosynthesis TG(20:0/i-18:0/i-21:0) (SMP0109419); De Novo Triacylglycerol Biosynthesis TG(20:0/i-18:0/i-22:0) (SMP0109420); De Novo Triacylglycerol Biosynthesis TG(20:0/i-18:0/i-24:0) (SMP0109421); De Novo Triacylglycerol Biosynthesis TG(20:0/i-19:0/i-19:0) (SMP0109422); De Novo Triacylglycerol Biosynthesis TG(20:0/i-19:0/i-20:0) (SMP0109423); De Novo Triacylglycerol Biosynthesis TG(20:0/i-19:0/i-21:0) (SMP0109424); De Novo Triacylglycerol Biosynthesis TG(20:0/i-19:0/i-22:0) (SMP0109425); De Novo Triacylglycerol Biosynthesis TG(20:0/i-19:0/i-24:0) (SMP0109426); De Novo Triacylglycerol Biosynthesis TG(20:0/i-20:0/i-20:0) (SMP0109427); De Novo Triacylglycerol Biosynthesis TG(20:0/i-20:0/i-21:0) (SMP0109428); De Novo Triacylglycerol Biosynthesis TG(20:0/i-20:0/i-22:0) (SMP0109429); De Novo Triacylglycerol Biosynthesis TG(20:0/i-20:0/i-24:0) (SMP0109430); De Novo Triacylglycerol Biosynthesis TG(20:0/i-21:0/i-21:0) (SMP0109431); De Novo Triacylglycerol Biosynthesis TG(20:0/i-21:0/i-22:0) (SMP0109432); De Novo Triacylglycerol Biosynthesis TG(20:0/i-21:0/i-24:0) (SMP0109433); De Novo Triacylglycerol Biosynthesis TG(20:0/i-22:0/i-22:0) (SMP0109434); De Novo Triacylglycerol Biosynthesis TG(20:0/i-22:0/i-24:0) (SMP0109435); De Novo Triacylglycerol Biosynthesis TG(20:0/i-24:0/i-24:0) (SMP0109436); De Novo Triacylglycerol Biosynthesis TG(20:1(11Z)/20:1(11Z)/20:1(11Z)) (SMP0076335); De Novo Triacylglycerol Biosynthesis TG(20:1(11Z)/20:1(11Z)/20:2(11Z,14Z)) (SMP0076336); De Novo Triacylglycerol Biosynthesis TG(20:1(11Z)/20:1(11Z)/20:3(5Z,8Z,11Z)) (SMP0076337); De Novo Triacylglycerol Biosynthesis TG(20:1(11Z)/20:1(11Z)/20:3(8Z,11Z,14Z)) (SMP0076338); De Novo Triacylglycerol Biosynthesis TG(20:1(11Z)/20:1(11Z)/20:4(5Z,8Z,11Z,14Z)) (SMP0076339); De Novo Triacylglycerol Biosynthesis TG(20:1(11Z)/20:1(11Z)/20:4(8Z,11Z,14Z,17Z)) (SMP0076340); De Novo Triacylglycerol Biosynthesis TG(20:1(11Z)/20:1(11Z)/20:5(5Z,8Z,11Z,14Z,17Z)) (SMP0076341); De Novo Triacylglycerol Biosynthesis TG(20:1(11Z)/20:1(11Z)/22:0) (SMP0076342); De Novo Triacylglycerol Biosynthesis TG(20:1(11Z)/20:1(11Z)/22:1(13Z)) (SMP0076343); De Novo Triacylglycerol Biosynthesis TG(20:1(11Z)/20:1(11Z)/22:2(13Z,16Z)) (SMP0076344); De Novo Triacylglycerol Biosynthesis TG(20:1(11Z)/20:1(11Z)/22:4(7Z,10Z,13Z,16Z)) (SMP0076345); De Novo Triacylglycerol Biosynthesis TG(20:1(11Z)/20:1(11Z)/22:5(4Z,7Z,10Z,13Z,16Z)) (SMP0076346); De Novo Triacylglycerol Biosynthesis TG(20:1(11Z)/20:1(11Z)/22:5(7Z,10Z,13Z,16Z,19Z)) (SMP0076347); De Novo Triacylglycerol Biosynthesis TG(20:1(11Z)/20:1(11Z)/22:6(4Z,7Z,10Z,13Z,16Z,19Z)) (SMP0076348); De Novo Triacylglycerol Biosynthesis TG(20:1(11Z)/20:1(11Z)/24:0) (SMP0076349); De Novo Triacylglycerol Biosynthesis TG(20:1(11Z)/20:1(11Z)/24:1(15Z)) (SMP0076350); De Novo Triacylglycerol Biosynthesis TG(20:1(11Z)/20:2(11Z,14Z)/20:2(11Z,14Z)) (SMP0076351); De Novo Triacylglycerol Biosynthesis TG(20:1(11Z)/20:2(11Z,14Z)/20:3(5Z,8Z,11Z)) (SMP0076352); De Novo Triacylglycerol Biosynthesis TG(20:1(11Z)/20:2(11Z,14Z)/20:3(8Z,11Z,14Z)) (SMP0076353); De Novo Triacylglycerol Biosynthesis TG(20:1(11Z)/20:2(11Z,14Z)/20:4(5Z,8Z,11Z,14Z)) (SMP0076354); De Novo Triacylglycerol Biosynthesis TG(20:1(11Z)/20:2(11Z,14Z)/20:4(8Z,11Z,14Z,17Z)) (SMP0076355); De Novo Triacylglycerol Biosynthesis TG(20:1(11Z)/20:2(11Z,14Z)/20:5(5Z,8Z,11Z,14Z,17Z)) (SMP0076356); De Novo Triacylglycerol Biosynthesis TG(20:1(11Z)/20:2(11Z,14Z)/22:0) (SMP0076357); De Novo Triacylglycerol Biosynthesis TG(20:1(11Z)/20:2(11Z,14Z)/22:1(13Z)) (SMP0076358); De Novo Triacylglycerol Biosynthesis TG(20:1(11Z)/20:2(11Z,14Z)/22:2(13Z,16Z)) (SMP0076359); De Novo Triacylglycerol Biosynthesis TG(20:1(11Z)/20:2(11Z,14Z)/22:4(7Z,10Z,13Z,16Z)) (SMP0076360); De Novo Triacylglycerol Biosynthesis TG(20:1(11Z)/20:2(11Z,14Z)/22:5(4Z,7Z,10Z,13Z,16Z)) (SMP0076361); De Novo Triacylglycerol Biosynthesis TG(20:1(11Z)/20:2(11Z,14Z)/22:5(7Z,10Z,13Z,16Z,19Z)) (SMP0076362); De Novo Triacylglycerol Biosynthesis TG(20:1(11Z)/20:2(11Z,14Z)/22:6(4Z,7Z,10Z,13Z,16Z,19Z)) (SMP0076363); De Novo Triacylglycerol Biosynthesis TG(20:1(11Z)/20:2(11Z,14Z)/24:0) (SMP0076364); De Novo Triacylglycerol Biosynthesis TG(20:1(11Z)/20:2(11Z,14Z)/24:1(15Z)) (SMP0076365); De Novo Triacylglycerol Biosynthesis TG(20:1(11Z)/20:3(5Z,8Z,11Z)/20:3(5Z,8Z,11Z)) (SMP0076366); De Novo Triacylglycerol Biosynthesis TG(20:1(11Z)/20:3(5Z,8Z,11Z)/20:3(8Z,11Z,14Z)) (SMP0076367); De Novo Triacylglycerol Biosynthesis TG(20:1(11Z)/20:3(5Z,8Z,11Z)/20:4(5Z,8Z,11Z,14Z)) (SMP0076368); De Novo Triacylglycerol Biosynthesis TG(20:1(11Z)/20:3(5Z,8Z,11Z)/20:4(8Z,11Z,14Z,17Z)) (SMP0076369); De Novo Triacylglycerol Biosynthesis TG(20:1(11Z)/20:3(5Z,8Z,11Z)/20:5(5Z,8Z,11Z,14Z,17Z)) (SMP0076370); De Novo Triacylglycerol Biosynthesis TG(20:1(11Z)/20:3(5Z,8Z,11Z)/22:0) (SMP0076371); De Novo Triacylglycerol Biosynthesis TG(20:1(11Z)/20:3(5Z,8Z,11Z)/22:1(13Z)) (SMP0076372); De Novo Triacylglycerol Biosynthesis TG(20:1(11Z)/20:3(5Z,8Z,11Z)/22:2(13Z,16Z)) (SMP0076373); De Novo Triacylglycerol Biosynthesis TG(20:1(11Z)/20:3(5Z,8Z,11Z)/22:4(7Z,10Z,13Z,16Z)) (SMP0076374); De Novo Triacylglycerol Biosynthesis TG(20:1(11Z)/20:3(5Z,8Z,11Z)/22:5(4Z,7Z,10Z,13Z,16Z)) (SMP0076375); De Novo Triacylglycerol Biosynthesis TG(20:1(11Z)/20:3(5Z,8Z,11Z)/22:5(7Z,10Z,13Z,16Z,19Z)) (SMP0076376); De Novo Triacylglycerol Biosynthesis TG(20:1(11Z)/20:3(5Z,8Z,11Z)/22:6(4Z,7Z,10Z,13Z,16Z,19Z)) (SMP0076377); De Novo Triacylglycerol Biosynthesis TG(20:1(11Z)/20:3(5Z,8Z,11Z)/24:0) (SMP0076378); De Novo Triacylglycerol Biosynthesis TG(20:1(11Z)/20:3(5Z,8Z,11Z)/24:1(15Z)) (SMP0076379); De Novo Triacylglycerol Biosynthesis TG(20:1(11Z)/20:3(8Z,11Z,14Z)/20:3(8Z,11Z,14Z)) (SMP0076380); De Novo Triacylglycerol Biosynthesis TG(20:1(11Z)/20:3(8Z,11Z,14Z)/20:4(5Z,8Z,11Z,14Z)) (SMP0076381); De Novo Triacylglycerol Biosynthesis TG(20:1(11Z)/20:3(8Z,11Z,14Z)/20:4(8Z,11Z,14Z,17Z)) (SMP0076382); De Novo Triacylglycerol Biosynthesis TG(20:1(11Z)/20:3(8Z,11Z,14Z)/20:5(5Z,8Z,11Z,14Z,17Z)) (SMP0076383); De Novo Triacylglycerol Biosynthesis TG(20:1(11Z)/20:3(8Z,11Z,14Z)/22:0) (SMP0076384); De Novo Triacylglycerol Biosynthesis TG(20:1(11Z)/20:3(8Z,11Z,14Z)/22:1(13Z)) (SMP0076385); De Novo Triacylglycerol Biosynthesis TG(20:1(11Z)/20:3(8Z,11Z,14Z)/22:2(13Z,16Z)) (SMP0076386); De Novo Triacylglycerol Biosynthesis TG(20:1(11Z)/20:3(8Z,11Z,14Z)/22:4(7Z,10Z,13Z,16Z)) (SMP0076387); De Novo Triacylglycerol Biosynthesis TG(20:1(11Z)/20:3(8Z,11Z,14Z)/22:5(4Z,7Z,10Z,13Z,16Z)) (SMP0076388); De Novo Triacylglycerol Biosynthesis TG(20:1(11Z)/20:3(8Z,11Z,14Z)/22:5(7Z,10Z,13Z,16Z,19Z)) (SMP0076389); De Novo Triacylglycerol Biosynthesis TG(20:1(11Z)/20:3(8Z,11Z,14Z)/22:6(4Z,7Z,10Z,13Z,16Z,19Z)) (SMP0076390); De Novo Triacylglycerol Biosynthesis TG(20:1(11Z)/20:3(8Z,11Z,14Z)/24:0) (SMP0076391); De Novo Triacylglycerol Biosynthesis TG(20:1(11Z)/20:3(8Z,11Z,14Z)/24:1(15Z)) (SMP0076392); De Novo Triacylglycerol Biosynthesis TG(20:1(11Z)/20:4(5Z,8Z,11Z,14Z)/20:4(5Z,8Z,11Z,14Z)) (SMP0076393); De Novo Triacylglycerol Biosynthesis TG(20:1(11Z)/20:4(5Z,8Z,11Z,14Z)/20:4(8Z,11Z,14Z,17Z)) (SMP0076394); De Novo Triacylglycerol Biosynthesis TG(20:1(11Z)/20:4(5Z,8Z,11Z,14Z)/20:5(5Z,8Z,11Z,14Z,17Z)) (SMP0076395); De Novo Triacylglycerol Biosynthesis TG(20:1(11Z)/20:4(5Z,8Z,11Z,14Z)/22:0) (SMP0076396); De Novo Triacylglycerol Biosynthesis TG(20:1(11Z)/20:4(5Z,8Z,11Z,14Z)/22:1(13Z)) (SMP0076397); De Novo Triacylglycerol Biosynthesis TG(20:1(11Z)/20:4(5Z,8Z,11Z,14Z)/22:2(13Z,16Z)) (SMP0076398); De Novo Triacylglycerol Biosynthesis TG(20:1(11Z)/20:4(5Z,8Z,11Z,14Z)/22:4(7Z,10Z,13Z,16Z)) (SMP0076399); De Novo Triacylglycerol Biosynthesis TG(20:1(11Z)/20:4(5Z,8Z,11Z,14Z)/22:5(4Z,7Z,10Z,13Z,16Z)) (SMP0076400); De Novo Triacylglycerol Biosynthesis TG(20:1(11Z)/20:4(5Z,8Z,11Z,14Z)/22:5(7Z,10Z,13Z,16Z,19Z)) (SMP0076401); De Novo Triacylglycerol Biosynthesis TG(20:1(11Z)/20:4(5Z,8Z,11Z,14Z)/22:6(4Z,7Z,10Z,13Z,16Z,19Z)) (SMP0076402); De Novo Triacylglycerol Biosynthesis TG(20:1(11Z)/20:4(5Z,8Z,11Z,14Z)/24:0) (SMP0076403); De Novo Triacylglycerol Biosynthesis TG(20:1(11Z)/20:4(5Z,8Z,11Z,14Z)/24:1(15Z)) (SMP0076404); De Novo Triacylglycerol Biosynthesis TG(20:1(11Z)/20:4(8Z,11Z,14Z,17Z)/20:4(8Z,11Z,14Z,17Z)) (SMP0076405); De Novo Triacylglycerol Biosynthesis TG(20:1(11Z)/20:4(8Z,11Z,14Z,17Z)/20:5(5Z,8Z,11Z,14Z,17Z)) (SMP0076406); De Novo Triacylglycerol Biosynthesis TG(20:1(11Z)/20:4(8Z,11Z,14Z,17Z)/22:0) (SMP0076407); De Novo Triacylglycerol Biosynthesis TG(20:1(11Z)/20:4(8Z,11Z,14Z,17Z)/22:1(13Z)) (SMP0076408); De Novo Triacylglycerol Biosynthesis TG(20:1(11Z)/20:4(8Z,11Z,14Z,17Z)/22:2(13Z,16Z)) (SMP0076409); De Novo Triacylglycerol Biosynthesis TG(20:1(11Z)/20:4(8Z,11Z,14Z,17Z)/22:4(7Z,10Z,13Z,16Z)) (SMP0076410); De Novo Triacylglycerol Biosynthesis TG(20:1(11Z)/20:4(8Z,11Z,14Z,17Z)/22:5(4Z,7Z,10Z,13Z,16Z)) (SMP0076411); De Novo Triacylglycerol Biosynthesis TG(20:1(11Z)/20:4(8Z,11Z,14Z,17Z)/22:5(7Z,10Z,13Z,16Z,19Z)) (SMP0076412); De Novo Triacylglycerol Biosynthesis TG(20:1(11Z)/20:4(8Z,11Z,14Z,17Z)/22:6(4Z,7Z,10Z,13Z,16Z,19Z)) (SMP0076413); De Novo Triacylglycerol Biosynthesis TG(20:1(11Z)/20:4(8Z,11Z,14Z,17Z)/24:0) (SMP0076414); De Novo Triacylglycerol Biosynthesis TG(20:1(11Z)/20:4(8Z,11Z,14Z,17Z)/24:1(15Z)) (SMP0076415); De Novo Triacylglycerol Biosynthesis TG(20:1(11Z)/20:5(5Z,8Z,11Z,14Z,17Z)/20:5(5Z,8Z,11Z,14Z,17Z)) (SMP0076416); De Novo Triacylglycerol Biosynthesis TG(20:1(11Z)/20:5(5Z,8Z,11Z,14Z,17Z)/22:0) (SMP0076417); De Novo Triacylglycerol Biosynthesis TG(20:1(11Z)/20:5(5Z,8Z,11Z,14Z,17Z)/22:1(13Z)) (SMP0076418); De Novo Triacylglycerol Biosynthesis TG(20:1(11Z)/20:5(5Z,8Z,11Z,14Z,17Z)/22:2(13Z,16Z)) (SMP0076419); De Novo Triacylglycerol Biosynthesis TG(20:1(11Z)/20:5(5Z,8Z,11Z,14Z,17Z)/22:4(7Z,10Z,13Z,16Z)) (SMP0076420); De Novo Triacylglycerol Biosynthesis TG(20:1(11Z)/20:5(5Z,8Z,11Z,14Z,17Z)/22:5(4Z,7Z,10Z,13Z,16Z)) (SMP0076421); De Novo Triacylglycerol Biosynthesis TG(20:1(11Z)/20:5(5Z,8Z,11Z,14Z,17Z)/22:5(7Z,10Z,13Z,16Z,19Z)) (SMP0076422); De Novo Triacylglycerol Biosynthesis TG(20:1(11Z)/20:5(5Z,8Z,11Z,14Z,17Z)/22:6(4Z,7Z,10Z,13Z,16Z,19Z)) (SMP0076423); De Novo Triacylglycerol Biosynthesis TG(20:1(11Z)/20:5(5Z,8Z,11Z,14Z,17Z)/24:0) (SMP0076424); De Novo Triacylglycerol Biosynthesis TG(20:1(11Z)/20:5(5Z,8Z,11Z,14Z,17Z)/24:1(15Z)) (SMP0076425); De Novo Triacylglycerol Biosynthesis TG(20:1(11Z)/22:0/22:0) (SMP0076426); De Novo Triacylglycerol Biosynthesis TG(20:1(11Z)/22:0/22:1(13Z)) (SMP0076427); De Novo Triacylglycerol Biosynthesis TG(20:1(11Z)/22:0/22:2(13Z,16Z)) (SMP0076428); De Novo Triacylglycerol Biosynthesis TG(20:1(11Z)/22:0/22:4(7Z,10Z,13Z,16Z)) (SMP0076429); De Novo Triacylglycerol Biosynthesis TG(20:1(11Z)/22:0/22:5(4Z,7Z,10Z,13Z,16Z)) (SMP0076430); De Novo Triacylglycerol Biosynthesis TG(20:1(11Z)/22:0/22:5(7Z,10Z,13Z,16Z,19Z)) (SMP0076431); De Novo Triacylglycerol Biosynthesis TG(20:1(11Z)/22:0/22:6(4Z,7Z,10Z,13Z,16Z,19Z)) (SMP0076432); De Novo Triacylglycerol Biosynthesis TG(20:1(11Z)/22:0/24:0) (SMP0076433); De Novo Triacylglycerol Biosynthesis TG(20:1(11Z)/22:0/24:1(15Z)) (SMP0076434); De Novo Triacylglycerol Biosynthesis TG(20:1(11Z)/22:1(13Z)/22:1(13Z)) (SMP0076435); De Novo Triacylglycerol Biosynthesis TG(20:1(11Z)/22:1(13Z)/22:2(13Z,16Z)) (SMP0076436); De Novo Triacylglycerol Biosynthesis TG(20:1(11Z)/22:1(13Z)/22:4(7Z,10Z,13Z,16Z)) (SMP0076437); De Novo Triacylglycerol Biosynthesis TG(20:1(11Z)/22:1(13Z)/22:5(4Z,7Z,10Z,13Z,16Z)) (SMP0076438); De Novo Triacylglycerol Biosynthesis TG(20:1(11Z)/22:1(13Z)/22:5(7Z,10Z,13Z,16Z,19Z)) (SMP0076439); De Novo Triacylglycerol Biosynthesis TG(20:1(11Z)/22:1(13Z)/22:6(4Z,7Z,10Z,13Z,16Z,19Z)) (SMP0076440); De Novo Triacylglycerol Biosynthesis TG(20:1(11Z)/22:1(13Z)/24:0) (SMP0076441); De Novo Triacylglycerol Biosynthesis TG(20:1(11Z)/22:1(13Z)/24:1(15Z)) (SMP0076442); De Novo Triacylglycerol Biosynthesis TG(20:1(11Z)/22:2(13Z,16Z)/22:2(13Z,16Z)) (SMP0076443); De Novo Triacylglycerol Biosynthesis TG(20:1(11Z)/22:2(13Z,16Z)/22:4(7Z,10Z,13Z,16Z)) (SMP0076444); De Novo Triacylglycerol Biosynthesis TG(20:1(11Z)/22:2(13Z,16Z)/22:5(4Z,7Z,10Z,13Z,16Z)) (SMP0076445); De Novo Triacylglycerol Biosynthesis TG(20:1(11Z)/22:2(13Z,16Z)/22:5(7Z,10Z,13Z,16Z,19Z)) (SMP0076446); De Novo Triacylglycerol Biosynthesis TG(20:1(11Z)/22:2(13Z,16Z)/22:6(4Z,7Z,10Z,13Z,16Z,19Z)) (SMP0076447); De Novo Triacylglycerol Biosynthesis TG(20:1(11Z)/22:2(13Z,16Z)/24:0) (SMP0076448); De Novo Triacylglycerol Biosynthesis TG(20:1(11Z)/22:2(13Z,16Z)/24:1(15Z)) (SMP0076449); De Novo Triacylglycerol Biosynthesis TG(20:1(11Z)/22:4(7Z,10Z,13Z,16Z)/22:4(7Z,10Z,13Z,16Z)) (SMP0076450); De Novo Triacylglycerol Biosynthesis TG(20:1(11Z)/22:4(7Z,10Z,13Z,16Z)/22:5(4Z,7Z,10Z,13Z,16Z)) (SMP0076451); De Novo Triacylglycerol Biosynthesis TG(20:1(11Z)/22:4(7Z,10Z,13Z,16Z)/22:5(7Z,10Z,13Z,16Z,19Z)) (SMP0076452); De Novo Triacylglycerol Biosynthesis TG(20:1(11Z)/22:4(7Z,10Z,13Z,16Z)/22:6(4Z,7Z,10Z,13Z,16Z,19Z)) (SMP0076453); De Novo Triacylglycerol Biosynthesis TG(20:1(11Z)/22:4(7Z,10Z,13Z,16Z)/24:0) (SMP0076454); De Novo Triacylglycerol Biosynthesis TG(20:1(11Z)/22:4(7Z,10Z,13Z,16Z)/24:1(15Z)) (SMP0076455); De Novo Triacylglycerol Biosynthesis TG(20:1(11Z)/22:5(4Z,7Z,10Z,13Z,16Z)/22:5(4Z,7Z,10Z,13Z,16Z)) (SMP0076456); De Novo Triacylglycerol Biosynthesis TG(20:1(11Z)/22:5(4Z,7Z,10Z,13Z,16Z)/22:5(7Z,10Z,13Z,16Z,19Z)) (SMP0076457); De Novo Triacylglycerol Biosynthesis TG(20:1(11Z)/22:5(4Z,7Z,10Z,13Z,16Z)/22:6(4Z,7Z,10Z,13Z,16Z,19Z)) (SMP0076458); De Novo Triacylglycerol Biosynthesis TG(20:1(11Z)/22:5(4Z,7Z,10Z,13Z,16Z)/24:0) (SMP0076459); De Novo Triacylglycerol Biosynthesis TG(20:1(11Z)/22:5(4Z,7Z,10Z,13Z,16Z)/24:1(15Z)) (SMP0076460); De Novo Triacylglycerol Biosynthesis TG(20:1(11Z)/22:5(7Z,10Z,13Z,16Z,19Z)/22:5(7Z,10Z,13Z,16Z,19Z)) (SMP0076461); De Novo Triacylglycerol Biosynthesis TG(20:1(11Z)/22:5(7Z,10Z,13Z,16Z,19Z)/22:6(4Z,7Z,10Z,13Z,16Z,19Z)) (SMP0076462); De Novo Triacylglycerol Biosynthesis TG(20:1(11Z)/22:5(7Z,10Z,13Z,16Z,19Z)/24:0) (SMP0076463); De Novo Triacylglycerol Biosynthesis TG(20:1(11Z)/22:5(7Z,10Z,13Z,16Z,19Z)/24:1(15Z)) (SMP0076464); De Novo Triacylglycerol Biosynthesis TG(20:1(11Z)/22:6(4Z,7Z,10Z,13Z,16Z,19Z)/22:6(4Z,7Z,10Z,13Z,16Z,19Z)) (SMP0076465); De Novo Triacylglycerol Biosynthesis TG(20:1(11Z)/22:6(4Z,7Z,10Z,13Z,16Z,19Z)/24:0) (SMP0076466); De Novo Triacylglycerol Biosynthesis TG(20:1(11Z)/22:6(4Z,7Z,10Z,13Z,16Z,19Z)/24:1(15Z)) (SMP0076467); De Novo Triacylglycerol Biosynthesis TG(20:1(11Z)/24:0/24:0) (SMP0076468); De Novo Triacylglycerol Biosynthesis TG(20:1(11Z)/24:0/24:1(15Z)) (SMP0076469); De Novo Triacylglycerol Biosynthesis TG(20:1(11Z)/24:1(15Z)/24:1(15Z)) (SMP0076470); De Novo Triacylglycerol Biosynthesis TG(20:2(11Z,14Z)/20:2(11Z,14Z)/20:2(11Z,14Z)) (SMP0076471); De Novo Triacylglycerol Biosynthesis TG(20:2(11Z,14Z)/20:2(11Z,14Z)/20:3(5Z,8Z,11Z)) (SMP0076472); De Novo Triacylglycerol Biosynthesis TG(20:2(11Z,14Z)/20:2(11Z,14Z)/20:3(8Z,11Z,14Z)) (SMP0076473); De Novo Triacylglycerol Biosynthesis TG(20:2(11Z,14Z)/20:2(11Z,14Z)/20:4(5Z,8Z,11Z,14Z)) (SMP0076474); De Novo Triacylglycerol Biosynthesis TG(20:2(11Z,14Z)/20:2(11Z,14Z)/20:4(8Z,11Z,14Z,17Z)) (SMP0076475); De Novo Triacylglycerol Biosynthesis TG(20:2(11Z,14Z)/20:2(11Z,14Z)/20:5(5Z,8Z,11Z,14Z,17Z)) (SMP0076476); De Novo Triacylglycerol Biosynthesis TG(20:2(11Z,14Z)/20:2(11Z,14Z)/22:0) (SMP0076477); De Novo Triacylglycerol Biosynthesis TG(20:2(11Z,14Z)/20:2(11Z,14Z)/22:1(13Z)) (SMP0076478); De Novo Triacylglycerol Biosynthesis TG(20:2(11Z,14Z)/20:2(11Z,14Z)/22:2(13Z,16Z)) (SMP0076479); De Novo Triacylglycerol Biosynthesis TG(20:2(11Z,14Z)/20:2(11Z,14Z)/22:4(7Z,10Z,13Z,16Z)) (SMP0076480); De Novo Triacylglycerol Biosynthesis TG(20:2(11Z,14Z)/20:2(11Z,14Z)/22:5(4Z,7Z,10Z,13Z,16Z)) (SMP0076481); De Novo Triacylglycerol Biosynthesis TG(20:2(11Z,14Z)/20:2(11Z,14Z)/22:5(7Z,10Z,13Z,16Z,19Z)) (SMP0076482); De Novo Triacylglycerol Biosynthesis TG(20:2(11Z,14Z)/20:2(11Z,14Z)/22:6(4Z,7Z,10Z,13Z,16Z,19Z)) (SMP0076483); De Novo Triacylglycerol Biosynthesis TG(20:2(11Z,14Z)/20:2(11Z,14Z)/24:0) (SMP0076484); De Novo Triacylglycerol Biosynthesis TG(20:2(11Z,14Z)/20:2(11Z,14Z)/24:1(15Z)) (SMP0076485); De Novo Triacylglycerol Biosynthesis TG(20:2(11Z,14Z)/20:3(5Z,8Z,11Z)/20:3(5Z,8Z,11Z)) (SMP0076486); De Novo Triacylglycerol Biosynthesis TG(20:2(11Z,14Z)/20:3(5Z,8Z,11Z)/20:3(8Z,11Z,14Z)) (SMP0076487); De Novo Triacylglycerol Biosynthesis TG(20:2(11Z,14Z)/20:3(5Z,8Z,11Z)/20:4(5Z,8Z,11Z,14Z)) (SMP0076488); De Novo Triacylglycerol Biosynthesis TG(20:2(11Z,14Z)/20:3(5Z,8Z,11Z)/20:4(8Z,11Z,14Z,17Z)) (SMP0076489); De Novo Triacylglycerol Biosynthesis TG(20:2(11Z,14Z)/20:3(5Z,8Z,11Z)/20:5(5Z,8Z,11Z,14Z,17Z)) (SMP0076490); De Novo Triacylglycerol Biosynthesis TG(20:2(11Z,14Z)/20:3(5Z,8Z,11Z)/22:0) (SMP0076491); De Novo Triacylglycerol Biosynthesis TG(20:2(11Z,14Z)/20:3(5Z,8Z,11Z)/22:1(13Z)) (SMP0076492); De Novo Triacylglycerol Biosynthesis TG(20:2(11Z,14Z)/20:3(5Z,8Z,11Z)/22:2(13Z,16Z)) (SMP0076493); De Novo Triacylglycerol Biosynthesis TG(20:2(11Z,14Z)/20:3(5Z,8Z,11Z)/22:4(7Z,10Z,13Z,16Z)) (SMP0076494); De Novo Triacylglycerol Biosynthesis TG(20:2(11Z,14Z)/20:3(5Z,8Z,11Z)/22:5(4Z,7Z,10Z,13Z,16Z)) (SMP0076495); De Novo Triacylglycerol Biosynthesis TG(20:2(11Z,14Z)/20:3(5Z,8Z,11Z)/22:5(7Z,10Z,13Z,16Z,19Z)) (SMP0076496); De Novo Triacylglycerol Biosynthesis TG(20:2(11Z,14Z)/20:3(5Z,8Z,11Z)/22:6(4Z,7Z,10Z,13Z,16Z,19Z)) (SMP0076497); De Novo Triacylglycerol Biosynthesis TG(20:2(11Z,14Z)/20:3(5Z,8Z,11Z)/24:0) (SMP0076498); De Novo Triacylglycerol Biosynthesis TG(20:2(11Z,14Z)/20:3(5Z,8Z,11Z)/24:1(15Z)) (SMP0076499); De Novo Triacylglycerol Biosynthesis TG(20:2(11Z,14Z)/20:3(8Z,11Z,14Z)/20:3(8Z,11Z,14Z)) (SMP0076500); De Novo Triacylglycerol Biosynthesis TG(20:2(11Z,14Z)/20:3(8Z,11Z,14Z)/20:4(5Z,8Z,11Z,14Z)) (SMP0076501); De Novo Triacylglycerol Biosynthesis TG(20:2(11Z,14Z)/20:3(8Z,11Z,14Z)/20:4(8Z,11Z,14Z,17Z)) (SMP0076502); De Novo Triacylglycerol Biosynthesis TG(20:2(11Z,14Z)/20:3(8Z,11Z,14Z)/20:5(5Z,8Z,11Z,14Z,17Z)) (SMP0076503); De Novo Triacylglycerol Biosynthesis TG(20:2(11Z,14Z)/20:3(8Z,11Z,14Z)/22:0) (SMP0076504); De Novo Triacylglycerol Biosynthesis TG(20:2(11Z,14Z)/20:3(8Z,11Z,14Z)/22:1(13Z)) (SMP0076505); De Novo Triacylglycerol Biosynthesis TG(20:2(11Z,14Z)/20:3(8Z,11Z,14Z)/22:2(13Z,16Z)) (SMP0076506); De Novo Triacylglycerol Biosynthesis TG(20:2(11Z,14Z)/20:3(8Z,11Z,14Z)/22:4(7Z,10Z,13Z,16Z)) (SMP0076507); De Novo Triacylglycerol Biosynthesis TG(20:2(11Z,14Z)/20:3(8Z,11Z,14Z)/22:5(4Z,7Z,10Z,13Z,16Z)) (SMP0076508); De Novo Triacylglycerol Biosynthesis TG(20:2(11Z,14Z)/20:3(8Z,11Z,14Z)/22:5(7Z,10Z,13Z,16Z,19Z)) (SMP0076509); De Novo Triacylglycerol Biosynthesis TG(20:2(11Z,14Z)/20:3(8Z,11Z,14Z)/22:6(4Z,7Z,10Z,13Z,16Z,19Z)) (SMP0076510); De Novo Triacylglycerol Biosynthesis TG(20:2(11Z,14Z)/20:3(8Z,11Z,14Z)/24:0) (SMP0076511); De Novo Triacylglycerol Biosynthesis TG(20:2(11Z,14Z)/20:3(8Z,11Z,14Z)/24:1(15Z)) (SMP0076512); De Novo Triacylglycerol Biosynthesis TG(20:2(11Z,14Z)/20:4(5Z,8Z,11Z,14Z)/20:4(5Z,8Z,11Z,14Z)) (SMP0076513); De Novo Triacylglycerol Biosynthesis TG(20:2(11Z,14Z)/20:4(5Z,8Z,11Z,14Z)/20:4(8Z,11Z,14Z,17Z)) (SMP0076514); De Novo Triacylglycerol Biosynthesis TG(20:2(11Z,14Z)/20:4(5Z,8Z,11Z,14Z)/20:5(5Z,8Z,11Z,14Z,17Z)) (SMP0076515); De Novo Triacylglycerol Biosynthesis TG(20:2(11Z,14Z)/20:4(5Z,8Z,11Z,14Z)/22:0) (SMP0076516); De Novo Triacylglycerol Biosynthesis TG(20:2(11Z,14Z)/20:4(5Z,8Z,11Z,14Z)/22:1(13Z)) (SMP0076517); De Novo Triacylglycerol Biosynthesis TG(20:2(11Z,14Z)/20:4(5Z,8Z,11Z,14Z)/22:2(13Z,16Z)) (SMP0076518); De Novo Triacylglycerol Biosynthesis TG(20:2(11Z,14Z)/20:4(5Z,8Z,11Z,14Z)/22:4(7Z,10Z,13Z,16Z)) (SMP0076519); De Novo Triacylglycerol Biosynthesis TG(20:2(11Z,14Z)/20:4(5Z,8Z,11Z,14Z)/22:5(4Z,7Z,10Z,13Z,16Z)) (SMP0076520); De Novo Triacylglycerol Biosynthesis TG(20:2(11Z,14Z)/20:4(5Z,8Z,11Z,14Z)/22:5(7Z,10Z,13Z,16Z,19Z)) (SMP0076521); De Novo Triacylglycerol Biosynthesis TG(20:2(11Z,14Z)/20:4(5Z,8Z,11Z,14Z)/22:6(4Z,7Z,10Z,13Z,16Z,19Z)) (SMP0076522); De Novo Triacylglycerol Biosynthesis TG(20:2(11Z,14Z)/20:4(5Z,8Z,11Z,14Z)/24:0) (SMP0076523); De Novo Triacylglycerol Biosynthesis TG(20:2(11Z,14Z)/20:4(5Z,8Z,11Z,14Z)/24:1(15Z)) (SMP0076524); De Novo Triacylglycerol Biosynthesis TG(20:2(11Z,14Z)/20:4(8Z,11Z,14Z,17Z)/20:4(8Z,11Z,14Z,17Z)) (SMP0076525); De Novo Triacylglycerol Biosynthesis TG(20:2(11Z,14Z)/20:4(8Z,11Z,14Z,17Z)/20:5(5Z,8Z,11Z,14Z,17Z)) (SMP0076526); De Novo Triacylglycerol Biosynthesis TG(20:2(11Z,14Z)/20:4(8Z,11Z,14Z,17Z)/22:0) (SMP0076527); De Novo Triacylglycerol Biosynthesis TG(20:2(11Z,14Z)/20:4(8Z,11Z,14Z,17Z)/22:1(13Z)) (SMP0076528); De Novo Triacylglycerol Biosynthesis TG(20:2(11Z,14Z)/20:4(8Z,11Z,14Z,17Z)/22:2(13Z,16Z)) (SMP0076529); De Novo Triacylglycerol Biosynthesis TG(20:2(11Z,14Z)/20:4(8Z,11Z,14Z,17Z)/22:4(7Z,10Z,13Z,16Z)) (SMP0076530); De Novo Triacylglycerol Biosynthesis TG(20:2(11Z,14Z)/20:4(8Z,11Z,14Z,17Z)/22:5(4Z,7Z,10Z,13Z,16Z)) (SMP0076531); De Novo Triacylglycerol Biosynthesis TG(20:2(11Z,14Z)/20:4(8Z,11Z,14Z,17Z)/22:5(7Z,10Z,13Z,16Z,19Z)) (SMP0076532); De Novo Triacylglycerol Biosynthesis TG(20:2(11Z,14Z)/20:4(8Z,11Z,14Z,17Z)/22:6(4Z,7Z,10Z,13Z,16Z,19Z)) (SMP0076533); De Novo Triacylglycerol Biosynthesis TG(20:2(11Z,14Z)/20:4(8Z,11Z,14Z,17Z)/24:0) (SMP0076534); De Novo Triacylglycerol Biosynthesis TG(20:2(11Z,14Z)/20:4(8Z,11Z,14Z,17Z)/24:1(15Z)) (SMP0076535); De Novo Triacylglycerol Biosynthesis TG(20:2(11Z,14Z)/20:5(5Z,8Z,11Z,14Z,17Z)/20:5(5Z,8Z,11Z,14Z,17Z)) (SMP0076536); De Novo Triacylglycerol Biosynthesis TG(20:2(11Z,14Z)/20:5(5Z,8Z,11Z,14Z,17Z)/22:0) (SMP0076537); De Novo Triacylglycerol Biosynthesis TG(20:2(11Z,14Z)/20:5(5Z,8Z,11Z,14Z,17Z)/22:1(13Z)) (SMP0076538); De Novo Triacylglycerol Biosynthesis TG(20:2(11Z,14Z)/20:5(5Z,8Z,11Z,14Z,17Z)/22:2(13Z,16Z)) (SMP0076539); De Novo Triacylglycerol Biosynthesis TG(20:2(11Z,14Z)/20:5(5Z,8Z,11Z,14Z,17Z)/22:4(7Z,10Z,13Z,16Z)) (SMP0076540); De Novo Triacylglycerol Biosynthesis TG(20:2(11Z,14Z)/20:5(5Z,8Z,11Z,14Z,17Z)/22:5(4Z,7Z,10Z,13Z,16Z)) (SMP0076541); De Novo Triacylglycerol Biosynthesis TG(20:2(11Z,14Z)/20:5(5Z,8Z,11Z,14Z,17Z)/22:5(7Z,10Z,13Z,16Z,19Z)) (SMP0076542); De Novo Triacylglycerol Biosynthesis TG(20:2(11Z,14Z)/20:5(5Z,8Z,11Z,14Z,17Z)/22:6(4Z,7Z,10Z,13Z,16Z,19Z)) (SMP0076543); De Novo Triacylglycerol Biosynthesis TG(20:2(11Z,14Z)/20:5(5Z,8Z,11Z,14Z,17Z)/24:0) (SMP0076544); De Novo Triacylglycerol Biosynthesis TG(20:2(11Z,14Z)/20:5(5Z,8Z,11Z,14Z,17Z)/24:1(15Z)) (SMP0076545)